# Palmitoyl-protein thioesterase 1 (gene PPT1, UniProt P45478, BMDBP01138)

Organism: Bos taurus
Type: enzyme
EC: 3.1.2.2, 3.1.2.22
General function: Involved in palmitoyl-(protein) hydrolase activity
Specific function: Removes thioester-linked fatty acyl groups such as palmitate from modified cysteine residues in proteins or peptides during lysosomal degradation. Prefers acyl chain lengths of 14 to 18 carbons.

## Reactions
Palmityl-CoA + Water => Palmitic acid + Coenzyme A

## Associated metabolites
Palmitic acid